11-oxocucurbitadienol (cpd32212) in ModelSEED biochemistry

formula C30H48O2, charge 0, mass 440.708; SMILES CC(C)=CCC[C@@H](C)[C@H]1CC[C@@]2(C)[C@@H]3CC=C4[C@@H](CC[C@H](O)C4(C)C)[C@]3(C)C(=O)C[C@]12C; InChIKey GBFPAYOKITZRAZ-XALYZVBKSA-N

Synonyms: (1S,4R)-1-hydroxy-99beta,10,14-trimethyl-4,9-cyclo-9,10-secocholesta-5,24-dien-11-one; (1S,4R,9beta)-1-hydroxy-9,10,14-trimethyl-4,9-cyclo-9,10-secocholesta-5,24-dien-11-one; 3beta-hydroxy-10alpha-cucurbit-5,24-dien-11-one; 3beta-hydroxycucurbita-7,24-dien-11-one

MetaCyc CPD-20418; ChEBI 138973

Formed in:
- 2 O2 + 2 Reduced flavin + Cucurbitadienol <=> 3 H2O + 2 H+ + 2 Flavin + 11-oxocucurbitadienol (rxn46256, EC 1.14.14.71)
- O2 + Reduced flavin + 11-hydroxycucurbitadienol <=> 2 H2O + H+ + Flavin + 11-oxocucurbitadienol (rxn47709)
- 2 O2 + Cucurbitadienol + 2 reduced [NADPH--hemoprotein reductase] <=> 3 H2O + 2 H+ + 11-oxocucurbitadienol + 2 oxidized [NADPH--hemoprotein reductase] (rxn53912)
- O2 + 11-hydroxycucurbitadienol + reduced [NADPH--hemoprotein reductase] <=> 2 H2O + H+ + 11-oxocucurbitadienol + oxidized [NADPH--hemoprotein reductase] (rxn53914)